SynGO synapse annotation of Rps28
Organism: Mus musculus
Type: Gene Ontology causal activity model
Rationale: 14/5/2018 Pim rule: NAS_CPLX_1 rationale: Polyribosomes are present in dendritic spines (PMID:12165474, electron microscopy). RS28 is a generally accepted constituent of the ribosome. No functions of RS28 are known independent from the ribosomal complex. Inference to term 'ribosome (GO:0005840)' part_of 'postsynapse (GO:0098794)' is trivial. C_ref CC: PMID:12165474 (dendritic spine head) P_inf CC: SynGO ID #3213 P_inf CC additional: - Bayes et al.(2012), PMID:23071613, TableS1, prep:psd - Distler et al.(2014), PMID:25211037, Table S1, prep:synapse Complex membership: RS28 protein is a fixed member of the 40S ribosomal subunit complex. - Shown in crystal structure (PMID:28138070, see Fig.1, name: es28) - GO annotations to 'structural constituent of ribosome' (ISO and IEA). Experimental description: "In-depth protein profiling of the postsynaptic density from mouse hippocampus using data-independent acquisition proteomics."
Gene products: Rps28

Annotated activities:
1. activity of Rps28 [PMID 25211037]
   occurs in: ribosome (part of postsynapse) [PMID 25211037]